SLC27A5 (Long-chain fatty acid transport protein 5, Q9Y2P5, 1), Homo sapiens

Lipid metabolism enzyme curated in SwissLipids (SLP:000001315). Curated reactions: 4.

1. chenodeoxycholate + CoA + ATP => AMP + diphosphate + chenodeoxycholoyl-CoA (RHEA:43765)
2. ATP + deoxycholate + CoA => diphosphate + deoxycholoyl-CoA + AMP (RHEA:47129)
3. ATP + lithocholate + CoA => lithocholyl-CoA + diphosphate + AMP (RHEA:47137)
4. CoA + ATP + (25R)-3alpha,7alpha,12alpha-trihydroxy-5beta-cholestan-26-oate => (25R)-3alpha,7alpha,12alpha-trihydroxy-5beta-cholestan-26-oyl-CoA + AMP + diphosphate (RHEA:22977)